# CDAN1 (codanin 1)

Organism: Homo sapiens
Source: CollecTRI2
Regulator class: candidate transcription cofactor
Content: signed links from curated resources and from text mining of abstracts (ExTRI2); counts in brackets are statements of an increase or a decrease

Activated targets (1):
- CDA (cytidine deaminase): ExTRI2; PMID 21378561, 24196372

Targets with no sign in the literature, given a positive sign by the database's default rules (1):
- PATJ (PATJ crumbs cell polarity complex component): ExTRI2; PMID 11964389
